breast carcinoma-amplified sequence 3
KEGG ortholog K24550
Symbol: BCAS3

Diseases:
  Hengel-Maroofian-Schols syndrome (H02734)

Functional classification:
  KEGG Orthology (KO) > Brite Hierarchies > Protein families: genetic information processing > Membrane trafficking
  KEGG Orthology (KO) > Brite Hierarchies > Protein families: genetic information processing > Chromosome and associated proteins
  Membrane trafficking > Autophagy > Other autophagy associated proteins > Others
  Chromosome and associated proteins > Eukaryotic type > Histone modification proteins > Other histone modification proteins

Genes in model organisms:
  Homo sapiens (human): BCAS3
  Mus musculus (house mouse): Bcas3
  Drosophila melanogaster (fruit fly): rudhira
  Rattus norvegicus (rat): Bcas3
  Danio rerio (zebrafish): bcas3

References:
  Barlund M et al. Cloning of BCAS3 (17q23) and BCAS4 (20q13) genes that undergo amplification, overexpression, and fusion in breast cancer. Genes Chromosomes Cancer 35:311-7 (2002) PMID:12378525
